MNXR122946: reaction in the MetaNetX namespace

Reaction: glycine (MNXM29) + a reduced two electron carrier (MNXM36) + glyoxylate (MNXM69) = aminodiacetate (MNXM5057) + Acceptor (MNXM8975) + H2O (WATER)
Not balanced or not checked.
Compounds:
- glycine (MNXM29; chebi:57305), C2H5NO2, charge 0, SMILES [NH3+]CC(=O)[O-]
- a reduced two electron carrier (MNXM36; metacycM:Donor-H2), H4*, charge 0, SMILES [H][*]([H])([H])[H]
- glyoxylate (MNXM69; chebi:36655), C2HO3, charge -1, SMILES O=CC(=O)[O-]
- aminodiacetate (MNXM5057; chebi:62745), C4H6NO4, charge -1, SMILES O=C([O-])C[NH2+]CC(=O)[O-]
- Acceptor (MNXM8975; keggC:C00028)
- H2O (WATER; mnx:WATER), H2O, charge 0, SMILES [H]O[H]

The same reaction in each source database:
- MetaCyc RXN-9710: iminodiacetate + H2O + an oxidized electron carrier => glycine + glyoxylate + a reduced two electron carrier
- ModelSEED rxn40587: H2O + Iminodiacetate + Acceptor = Glycine + Glyoxalate + Donor-H2
